N-debenzoyl-(3'-RS)-2'-deoxytaxol (cpd23608) in ModelSEED biochemistry

formula C40H48NO12, charge 1, mass 733.0; SMILES CC(=O)O[C@H]1C(=O)[C@@]2(C)[C@H]([C@H](OC(=O)c3ccccc3)[C@]3(O)C[C@H](OC(=O)C[C@@H]([NH3+])c4ccccc4)C(C)=C1C3(C)C)[C@]1(OC(C)=O)CO[C@@H]1C[C@@H]2O; InChIKey YNAFMBLTFSPCAE-RVJKEIMSSA-O

MetaCyc CPD-12845

Formed in:
- Baccatin III + (3R)-3-amino-3-phenylpropanoyl-CoA <=> CoA + N-debenzoyl-(3'-RS)-2'-deoxytaxol (rxn25197, EC 2.3.1.-)
Consumed in:
- H2O + N-debenzoyl-(3'-RS)-2'-deoxytaxol <=> 2 H+ + 3'-N-Debenzoyltaxol (rxn22191)
- O2 + Reduced flavin + N-debenzoyl-(3'-RS)-2'-deoxytaxol <=> H2O + H+ + Flavin + 3'-N-Debenzoyltaxol (rxn47456)